Paper: PMC6257394
Pathway figure: Synthetic Pathway for Compounds 7a–p and 8a–n
